Pathway: chorismate biosynthesis
Organism: Geobacillus sp. (strain WCH70)

Class: Metabolic intermediate biosynthesis

Sub-pathway: chorismate from D-erythrose 4-phosphate and phosphoenolpyruvate
Step 2 of 7: 3-dehydroquinate synthase, gene aroB (GWCH70_2145), UniProt C5D3E0, EC 4.2.3.4
  7-phospho-2-dehydro-3-deoxy-D-arabino-heptonate = 3-dehydroquinate + phosphate [RHEA:21968]
  Cofactors: Co(2+), Zn(2+), NAD(+)
  Location: Cytoplasm
  Evidence for the pathway: by sequence model
Step 3 of 7: 3-dehydroquinate dehydratase, gene aroD (GWCH70_2023), UniProt C5D2V7, EC 4.2.1.10
  3-dehydroquinate = 3-dehydroshikimate + H2O [RHEA:21096]
  Function: Involved in the third step of the chorismate pathway, which leads to the biosynthesis of aromatic amino acids. Catalyzes the cis-dehydration of 3-dehydroquinate (DHQ) and introduces the first double bond of the aromatic ring to yield 3-dehydroshikimate.
  Evidence for the pathway: by sequence model
Step 4 of 7: Shikimate dehydrogenase (NADP(+)), gene aroE (GWCH70_2458), UniProt C5D4W2, EC 1.1.1.25
  shikimate + NADP(+) = 3-dehydroshikimate + NADPH + H(+) [RHEA:17737]
  Function: Involved in the biosynthesis of the chorismate, which leads to the biosynthesis of aromatic amino acids. Catalyzes the reversible NADPH linked reduction of 3-dehydroshikimate (DHSA) to yield shikimate (SA).
  Evidence for the pathway: by sequence model
Step 7 of 7: Chorismate synthase, gene aroC (GWCH70_2146), UniProt C5D3E1, EC 4.2.3.5
  5-O-(1-carboxyvinyl)-3-phosphoshikimate = chorismate + phosphate [RHEA:21020]
  Cofactors: FMNH2
  Evidence for the pathway: by sequence model
